Paroxetine
organism not stated, Comparative Toxicogenomics Database, MeSH D017374

Paroxetine results in decreased activity of protein:
- CYP2D6 (PMID 10470702)

Interactions in context:
- CYP2D6 protein affects the metabolism of Paroxetine (PMID 11673748, 8885123)
